ARFRP1: pathway-derived functional interactions
Reactome functional interaction network. Organism: Homo sapiens.

- ARFRP1 is acted on by [activation] RAB43.
- ARFRP1 is acted on by [catalysis] NAA30, NAA35, NAA38.
- ARFRP1 is functionally linked, without direction, to [same complex, shared input] ARL1, COG1, COG2, COG3, COG4, COG5, COG6, COG7, COG8, GCC1, GCC2, GOLGA1, GOLGA4, RAB6A, RGP1, RIC1, STX16, STX6, SYS1, TMF1, VAMP4, VPS51, VPS52, VPS53, VPS54, VTI1A.